Organism: Homo sapiens
Source: DisGeNet, disease

Members (3):
DRD3, HDC, SLITRK1

Category: Gilles de la Tourette syndrome